Complex: Hippocalcin-beta2-adaptin-Glur2 complex, Ca(2+) dependent
Organism: Rattus norvegicus
Source: CORUM 5.0

Subunits:
Ap2b1
Gria2
Hpca